SynGO synapse annotation of Prkn
Organism: Rattus norvegicus
Type: Gene Ontology causal activity model
Rationale: Fig.3: "Parkin immunoreactivity in neurons" - "Parkin immunoreactivity was also detected in dendrites (arrows in B) and nerve terminals (arrowhead in B) at the level a symmetric synapse on the upper part of the nerve terminal. Within these cellular compartments, Parkin immunoreactivity was also associated with synaptic vesicles (arrow in B), where the staining appeared weaker, however. Furthermore, not all nerve terminals were Parkin immunopositive." - "In Parkin-immunostained terminals, labeling was present in the pre- and post-synaptic elements of the synapse (Fig. 3B). Yet, staining intensity was lower in pre-synaptic elements than in post-synaptic elements.". Experimental description: - "Parkin in the rat brain"
Gene products: Prkn

Annotated activities:
1. activity of Prkn [electron microscopy, immunodetection assay: PMID 15480834]
   occurs in: synaptic vesicle membrane (part of brainstem) [PMID 15480834]
2. activity of Prkn [electron microscopy, immunodetection assay: PMID 15480834]
   occurs in: synaptic vesicle membrane (part of midbrain) [PMID 15480834]
3. activity of Prkn [electron microscopy, immunodetection assay: PMID 15480834]
   occurs in: synaptic vesicle membrane (part of dorsal plus ventral thalamus) [PMID 15480834]